Reaction: phenol (MNXM320) + H2O (WATER) = phenylboronic acid (MNXM727637) + O2 (MNXM735438)
Not balanced or not checked.
Compounds:
- phenol (MNXM320; chebi:15882), C6H6O, charge 0, SMILES OC1=CC=CC=C1
- H2O (WATER; mnx:WATER), H2O, charge 0, SMILES [H]O[H]
- phenylboronic acid (MNXM727637; chebi:44923), C6H7BO2, charge 0, SMILES OB(O)C1=CC=CC=C1
- O2 (MNXM735438; chebi:15379), O2, charge 0, SMILES O=O

The same reaction in each source database:
- ModelSEED: O2 + Phenylboronic acid = H2O + Phenol

Names: R07697; CYP78A8 (cytochrome P450, family 78, subfamily A, polypeptide 8); oxygen binding; CYP78A8 (cytochrome P450, family 78, subfamily A, polypeptide 8); oxygen binding; R_R07697_c
EC numbers: 1.14.-.-
Source identifiers: ModelSEED rxn07511, ModelSEED rxn31345
MetaNetX MNXR135624
